dimethylallyl-diphosphate:terpendole-I dimethylallyl-O-transferase
KEGG reaction R10380

Equation
Terpendole I + Dimethylallyl diphosphate <=> Terpendole J + Diphosphate

Compounds
* Diphosphate (C00013, H4P2O7)
* Dimethylallyl diphosphate (C00235, C5H12O7P2)
* Terpendole I (C20543, C27H35NO5)
* Terpendole J (C20545, C32H43NO5)

Substrate-product pairs
* Terpendole I / Terpendole J (RC03241)

Pathways
* Indole diterpene alkaloid biosynthesis (map00403)
* Biosynthesis of secondary metabolites (map01110)

Enzymes
* (EC 2.5.1.-)

Orthologs
* dimethylallyldiphosphate transferase (LTMF, K18396)

Comment
* dimethylallyl diphosphate transferase, LtmF
